Logical regulatory network graphs for a mammalian cell cycle network (PN1) and a melanoma-related pathway network (PN2), modified from  and 1 in Qian and Dougherty, respectively
Phenotype Classification Using Moment Features of Single-Cell Data. Chao Sima, et al. Cancer Inform. 2018;17:1176935118771701. PMC5987911, F1

Logical regulatory network graphs for a mammalian cell cycle network (PN1) and a melanoma-related pathway network (PN2), modified from and 1 in Qian and Dougherty, respectively. An arrow represents activation regulation, whereas an arrow ending with a bar represents inhibition. A different steady-state distribution resulted from P27 stuck-at-0 change (shaded node in PN1) or regulatory change (dashed arrow in PN2). PN1 indicates Pathway Network 1; PN2, Pathway Network 2.

Possible Homo sapiens genes, matched automatically to the figure's text: CDC20, CDH1, STC2, S100P, WNT5A, HADHB
